Pyridoxine 5'-phosphate biosynthesis in Brucella suis (strain ATCC 23445 / NCTC 10510)

Class: Cofactor biosynthesis

Sub-pathway: pyridoxine 5'-phosphate from D-erythrose 4-phosphate
Step 5 of 5: Pyridoxine 5'-phosphate synthase, gene pdxJ (BSUIS_A1435), UniProt B0CHH2, EC 2.6.99.2
  3-amino-2-oxopropyl phosphate + 1-deoxy-D-xylulose 5-phosphate = pyridoxine 5'-phosphate + phosphate + 2 H2O + H(+) [RHEA:15265]
  Location: Cytoplasm
  Evidence for the pathway: by sequence model
